An enzyme

Reaction
tritrans,heptacis-undecaprenyl diphosphooligosaccharide + [protein]-L-asparagine = tritrans,heptacis-undecaprenyl diphosphate + a glycoprotein with the oligosaccharide chain attached by N-beta-D-glycosyl linkage to protein L-asparagine

Substrates
tritrans,heptacis-undecaprenyl diphosphooligosaccharide; [protein]-L-asparagine

Products
tritrans,heptacis-undecaprenyl diphosphate; glycoprotein with the oligosaccharide chain attached by N-beta-D-glycosyl linkage to protein L-asparagine

The enzyme described above: undecaprenyl-diphosphooligosaccharide---protein glycotransferase
EC 2.4.99.19
Class: Transferases > Glycosyltransferases > Transferring other glycosyl groups
Systematic name: tritrans,heptacis-undecaprenyl-diphosphooligosaccharide:protein-L-asparagine N-beta-D-oligosaccharidotransferase
Also called: PglB

Comment
A bacterial enzyme that has been isolated from Campylobacter jejuni [1] and Campylobacter lari [2]. It forms a glycoprotein by the transfer of a glucosyl-N-acetylgalactosaminyl-N,N'-diacetylbacillosamine (GalNAc2(Glc)GalNAc3diNAcBac) polysaccharide and related oligosaccharides to the side-chain of an L-asparagine residue in the sequence -Asp/Glu-Xaa-Asn-Xaa'-Ser/Thr- (Xaa and Xaa' not Pro) in nascent polypeptide chains. Requires Mn2+ or Mg2+. Occurs on the external face of the plasma membrane. The polyprenol involved is normally tritrans,heptacis-undecaprenol but a decaprenol is used by some species.

Orthologs
undecaprenyl-diphosphooligosaccharide---protein glycotransferase (pglB, K17251)

History
EC 2.4.99.19 created 2012

References
Maita N et al. Comparative structural biology of eubacterial and archaeal oligosaccharyltransferases. J Biol Chem 285:4941-50 (2010) PMID:20007322
Lizak C et al. X-ray structure of a bacterial oligosaccharyltransferase. Nature 474:350-5 (2011) PMID:21677752
